A KEGG ortholog group

[Functional classification]
KEGG Orthology (KO) > Brite Hierarchies > Protein families: genetic information processing > DNA repair and recombination proteins
DNA repair and recombination proteins > Eukaryotic type > Check point factors > Rad9-Hus1-Rad1 complex

Name of this ortholog: checkpoint protein HUS1B
KEGG ortholog K10996
Symbol: HUS1B

[Genes in model organisms]
Homo sapiens (human): HUS1B
Mus musculus (house mouse): Hus1b
Rattus norvegicus (rat): Hus1b

[References]
Hang H et al. Identification and characterization of a paralog of human cell cycle checkpoint gene HUS1. Genomics 79:487-92 (2002) doi:10.1006/geno.2002.6737
